Anthocyanin biosynthetic pathway in Arabidopsis
Biosynthesis and Metabolic Engineering of Anthocyanins in Arabidopsis thaliana. Ming-Zhu Shi, et al. Recent Pat Biotechnol. 2014 Jan;8(1):47-60. PMC4036305, Fig. (2)

Anthocyanin biosynthetic pathway in Arabidopsis. Enzymes catalyzing corresponding steps are indicated. Related branches of the pathway leading to the production of other phenylpropanoid compounds are also indicated. PAL, phenylalanine ammonia lyase; C4H, cinnamate 4-hydroxylase; 4CL, 4-coumaroyl: CoA-ligase; CHS, chalcone synthase; CHI, chalcone isomerase; F3H, flavanone 3-hydroxylase; F3’H, flavonoid 3’-hydroxylase; DFR, dihydroflavonol reductase; ANS, anthocyanidin synthase; FLS, flavonol synthase; ANR, anthocyanidin reductase; AGT, anthocyanin glycosyltransferase; AAT, anthocyanin acyltransferase; AMT, anthocyanin methyltransferase; TT19, Transparent Testa 19; TT12, Transparent Testa 12.

Possible Homo sapiens genes, matched automatically to the figure's text: LYST, AGT, AMT, SERPINA1
